# RHOH
Organism: Homo sapiens
Identifier: Q15669
Protein name: Rho-related GTP-binding protein RhoH

Regulation collected from pathway and interaction resources:
1. TGFBR1 (TGF-beta receptor type-1) acts on RHOH [HPRD, PhosphoPoint; PMID 15761153]
2. AR (Androgen receptor) regulates transcription of RHOH [HTRIdb; PMID 20610535]
3. FOXP3 (Forkhead box protein P3) regulates transcription of RHOH [HTRIdb; PMID 20554955]
4. GATA3 (Trans-acting T-cell-specific transcription factor GATA-3) induces transcription of RHOH [ARACNe-GTEx, DoRothEA-A, HTRI, HTRIdb, PAZAR, DoRothEA confidence A; PMID 19559773]
5. JUND (Transcription factor JunD) represses transcription of RHOH [ExTRI, HTRI, HTRIdb, NTNU.Curated, DoRothEA confidence D; PMID 21473742]
6. STAT3 (Signal transducer and activator of transcription 3) induces transcription of RHOH [Pavlidis2021; PMID 30209389]
7. Binding partners, no direction known: ARHGDIA [BioGRID, InnateDB, Lit-BM-17; PMID 11809807, 11368848]; ARHGDIB [HINT, HPRD; PMID 11368848, 11809807]; GDI1 [HPRD, SPIKE; PMID 11809807, 16713569]; KCNH2 [HPRD, SPIKE; PMID 16169070]; LRIF1 [HPRD, SPIKE; PMID 16169070]; UTP14A [HPRD, SPIKE; PMID 16169070]

Intercellular roles and location: intracellular, plasma membrane